Reaction: Pail345p hs 18 2 20 4 (MNXM147557) + ADP (MNXM40333) = Pail34p hs 18 2 20 4 (MNXM148406) + ATP (MNXM3)
Not balanced or not checked.
Compounds:
- Pail345p hs 18 2 20 4 (MNXM147557; biggM:pail345p_hs_18_2_20_4)
- ADP (MNXM40333; chebi:456216), C10H12N5O10P2, charge -3, SMILES NC1=NC=NC2=C1N=CN2[C@@H]1O[C@H](COP(=O)([O-])OP(=O)([O-])[O-])[C@@H](O)[C@H]1O
- Pail34p hs 18 2 20 4 (MNXM148406; biggM:pail34p_hs_18_2_20_4)
- ATP (MNXM3; chebi:30616), C10H12N5O13P3, charge -4, SMILES NC1=NC=NC2=C1N=CN2[C@@H]1O[C@H](COP(=O)([O-])OP(=O)([O-])OP(=O)([O-])[O-])[C@@H](O)[C@H]1O

The same reaction in each source database:
- BiGG: ADP C10H12N5O10P2 + H+ + Pail345p hs 18 2 20 4[c] = ATP C10H12N5O13P3 + Pail34p hs 18 2 20 4[c]

Names: PI34P5K 18 2 20 4

Source identifiers: BiGG PI34P5K_18_2_20_4
MetaNetX MNXR102698
